superpathway of UDP-N-acetylglucosamine-derived O-antigen building blocks biosynthesis

Organisms with evidence: Arabidopsis thaliana, Escherichia coli str. K-12 substr. MG1655, Saccharomyces cerevisiae, Spinacia oleracea, Bifidobacterium bifidum, Sulfurisphaera tokodaii, Limosilactobacillus fermentum, Lactococcus lactis, Homo sapiens, Mycoplasmoides pneumoniae M129, Giardia duodenalis, Pyrococcus furiosus, Thermotoga maritima, Mycobacterium tuberculosis H37Rv, Campylobacter jejuni subsp. jejuni NCTC 11168 = ATCC 700819, Candida albicans, Rattus norvegicus, Drosophila melanogaster, Aedes aegypti, Bacillus subtilis subsp. subtilis str. 168, Pseudomonas aeruginosa, Streptomyces chartreusis, Plesiomonas shigelloides, Pseudomonas aeruginosa PAO1, Helicobacter pylori 26695, Vibrio cholerae O37, Neisseria gonorrhoeae MS11, Campylobacter jejuni, Bacillus cereus ATCC 14579, Rhizobium etli, Bacillus spizizenii str. W23, Staphylococcus aureus
Source: MetaCyc
The source copy stores no step order; order and directions below are inferred from shared metabolites.

Identifier: PWY-7332
Pathway class: UDP-sugar Biosynthesis
Sub-pathways: UDP-N-acetyl-D-galactosamine biosynthesis I; UDP-N-acetyl-D-glucosamine biosynthesis I; UDP-2,3-diacetamido-2,3-dideoxy-alpha-D-mannuronate biosynthesis; UDP-N-acetyl-alpha-D-galactosaminuronate biosynthesis; UDP-N-acetyl-alpha-D-mannosaminouronate biosynthesis; UDP-N-acetyl-alpha-D-fucosamine biosynthesis; UDP-N-acetyl-alpha-D-quinovosamine biosynthesis; UDP-N-acetyl-beta-L-quinovosamine biosynthesis; UDP-N-acetyl-beta-L-fucosamine biosynthesis
Expected taxonomic range: Bacteria

Reaction steps:
1. α-D-glucose 6-phosphate <=> β-D-fructofuranose 6-phosphate (EC 5.3.1.9; PGLUCISOM-RXN)
   enzyme: phosphoglucose isomerase [Arabidopsis thaliana], encoded by PGI1 (At4g24620); located in plastid
   enzyme: glucose-6-phosphate isomerase [Escherichia coli], encoded by pgi (b4025); inhibited by phosphoenolpyruvate (competitive), D-gluconate 6-phosphate; located in cytosol
   enzyme: phosphohexose isomerase, gene not recorded; inhibited by Hg2+, Ni2+, Sr2+, Zn2+, Cd2+, D-gluconate 6-phosphate (competitive), D-ribulose 5-phosphate (competitive), D-ribose 5-phosphate (competitive)
   enzyme: glucose-6-phosphate isomerase [Saccharomyces cerevisiae], encoded by PGI1 (YBR196C)
   enzyme: glucose-6-phosphate isomerase, gene not recorded (protein cytosolic glucose-6-phosphate isomerase)
   enzyme: glucose-6-phosphate isomerase [Spinacia oleracea], encoded by GPIS; located in cytoplasm
   enzyme: glucose-6-phosphate isomerase [Bifidobacterium bifidum], encoded by pgi
   enzyme: glucose-6-phosphate isomerase [Sulfolobus tokodaii], encoded by ST0242 (STK_02420)
   enzyme: glucose-6-phosphate isomerase [Lactobacillus fermentum], encoded by fruI (Q83XM3)
   enzyme: glucose-6-phosphate isomerase [Lactococcus lactis], encoded by pgi (LL2168)
   enzyme: glucose-6-phosphate isomerase [Homo sapiens], encoded by GPI (P06744)
   enzyme: glucose-6-phosphate isomerase [Mycoplasma pneumoniae], encoded by pgi (MPN_250); located in cytosol
   enzyme: glucose-6-phosphate isomerase [Giardia intestinalis], encoded by GL50803_9115 (E2RTY6)
   enzyme: glucose-6-phosphate isomerase [Pyrococcus furiosus], encoded by pgiA (PF0196)
   enzyme: glucose-6-phosphate isomerase [Thermotoga maritima], encoded by pgi (TM_1385)
   enzyme: glucose-6-phosphate isomerase [Mycobacterium tuberculosis], encoded by pgi (Rv0946c); located in inner membrane (sensu Actinobacteria), cytosol
2. L-glutamine + β-D-fructofuranose 6-phosphate <=> L-glutamate + D-glucosamine 6-phosphate (EC 2.6.1.16; L-GLN-FRUCT-6-P-AMINOTRANS-RXN)
   enzyme: L-glutamine—D-fructose-6-phosphate aminotransferase [Escherichia coli], encoded by glmS (b3729); inhibited by N-iodoacetylglucosamine 6-phosphate (irreversible), L-glutamate (competitive), 2-deoxy-2-amino glucitol-6-phosphate (competitive), 6-diazo-5-oxo-L-norleucine (competitive), pyridoxal 5'-phosphate (competitive), diethylpyrocarbonate, iodoacetamide (irreversible), pyridoxal 5'-phosphate, glutarate semialdehyde (irreversible), N3-(4-methoxyfumaroyl)-L-2,3-diaminopropanoate (competitive), L-glutamate-5-semialdehyde (competitive), N-3-fumaroyl-L-2,3-diaminopropanoate (competitive); located in cytosol
   enzyme: D-glucosamine-6-phosphate synthase [Campylobacter jejuni], encoded by ptmF (Q0P8S8) + ptmA (Q0P8S6)
   enzyme: glucosamine:fructose-6-phosphate aminotransferase, gene not recorded
   enzyme: glucosamine-6-phosphate synthase [Candida albicans], encoded by GFA1 (CAALFM_C302280CA); inhibited by UDP-N-acetyl-α-D-glucosamine (noncompetitive)
   enzyme: glutamine:fructose-6-phosphate amidotransferase [Rattus norvegicus], encoded by Gfpt1 (P82808); inhibited by UDP-N-acetyl-α-D-glucosamine (competitive), 5,5'-dithio-bis-2-nitrobenzoate, 4,4'-dithiodipyridine (competitive), 6-diazo-5-oxo-L-norleucine (competitive)
   enzyme: glutamine—fructose-6-phosphate transaminase [Sulfolobus tokodaii], encoded by glmS (STK_21860)
   enzyme: glucosamine-fructose-6-phosphate aminotransferase [Drosophila melanogaster], encoded by Gfat1 (Q9Y093); inhibited by UDP-N-acetyl-α-D-glucosamine
   enzyme: glutamine:fructose-6-phosphate amidotransferase [Homo sapiens], encoded by GFPT1 (Q06210); inhibited by GMP, UDP-N-acetyl-D-galactosamine, CMP, dTMP, UMP, N-acetyl-D-glucosamine 6-phosphate, UDP-N-acetyl-α-D-glucosamine (competitive), AMP, D-glucosamine 6-phosphate (competitive)
   enzyme: L-glutamine-D-fructose-6-phosphate aminotransferase [Arabidopsis thaliana], encoded by GFAT
3. D-glucosamine 6-phosphate <=> α-D-glucosamine 1-phosphate (EC 5.4.2.10; 5.4.2.10-RXN)
   enzyme: phosphoglucosamine mutase [Escherichia coli], encoded by glmM (b3176); cofactors: glucosamine 1,6-diphosphate; located in cytosol
   enzyme: phosphoglucosamine mutase [Sulfolobus tokodaii], encoded by ST0242 (STK_02420)
   enzyme: phosphoglucosamine mutase [Campylobacter jejuni], encoded by pgmL (Q0P8K7)
4. acetyl-CoA + α-D-glucosamine 1-phosphate => N-acetyl-α-D-glucosamine 1-phosphate + coenzyme A + H+ (EC 2.3.1.157; 2.3.1.157-RXN)
   enzyme: glucosamine-1-phosphate N-acetyltransferase [Sulfolobus tokodaii], encoded by ST0452 (STK_04520)
   enzyme: glucosamine-1-phosphate acetyltransferase [Escherichia coli], encoded by glmU (b3730); cofactors: Mg2+; inhibited by N-acetyl-D-muramate, 2-nitro-5-thiocyanobenzoate, 5,5'-dithio-bis-2-nitrobenzoate, N-ethylmaleimide, N-acetyl-α-D-glucosamine 1-phosphate (competitive), N-acetyl-α-D-muramate 1-phosphate, iodoacetamide, p-hydroxymercuribenzoate, UDP-N-acetyl-α-D-muramate, dihydro-UDP-N-acetylmuramate; located in cytosol
5. UTP + N-acetyl-α-D-glucosamine 1-phosphate + H+ => UDP-N-acetyl-α-D-glucosamine + diphosphate (EC 2.7.7.23; NAG1P-URIDYLTRANS-RXN)
   enzyme: UDP-N-acetylglucosamine pyrophosphorylase [Saccharomyces cerevisiae], encoded by QRI1 (YDL103C)
   enzyme: UDP-N-acetylglucosamine pyrophosphorylase [Giardia intestinalis], encoded by UAP (Q8MUP8); cofactors: Mg2+; located in cytosol
   enzyme: UDP-N-acetylglucosamine pyrophosphorylase [Aedes aegypti], encoded by Uap (Q6GW02)
   enzyme: UDP-N-acetylglucosamine diphosphorylase [Sulfolobus tokodaii], encoded by ST0452 (STK_04520); cofactors: Mg2+
   enzyme: N-acetylglucosamine-1-phosphate uridyltransferase [Escherichia coli], encoded by glmU (b3730); cofactors: Mg2+; located in cytosol
   enzyme: UDP-N-acetylglucosamine pyrophosphorylase, gene not recorded (protein UDP-N-acetylglucosamine pyrophosphorylase subunit); activated by Zn2+, Ni2+, Co2+, Mg2+, Mn2+, Cu2+, Fe2+
   enzyme: N-acetylglucosamine-1-phosphate uridylyltransferase [Arabidopsis thaliana], encoded by AT2G35020.1 (At2g35020)
6. UDP-N-acetyl-α-D-galactosamine <=> UDP-N-acetyl-α-D-glucosamine (EC 5.1.3.7; UDP-N-ACETYLGLUCOSAMINE-4-EPIMERASE-RXN)
   enzyme: UDP-N-acetyl-glucosamine 4-epimerase [Bacillus subtilis], encoded by galE (BSU38860)
   enzyme: UDP-N-acetylgalactosamine 4-epimerase [Mycobacterium tuberculosis], encoded by galE1 (Rv3634c); located in cytosol, inner membrane (sensu Actinobacteria)
   enzyme: UDP-N-acetylglucosamine C4-epimerase [Pseudomonas aeruginosa], encoded by wbpP (Q9RHD6); cofactors: NAD+
   enzyme: UDP-N-acetylglucosamine 4-epimerase [Streptomyces chartreusis], encoded by tunF (E5KJ99); cofactors: NAD+
   enzyme: UDP-N-acetylglucosamine 4-epimerase [Homo sapiens], encoded by GALE (Q14376); cofactors: NAD+
   enzyme: UDP-N-acetylglucosamine 4'-epimerase [Giardia intestinalis], encoded by UAE (Q868I5); located in cytosol
   enzyme: UDP-N-acetylglucosamine C4-epimerase [Plesiomonas shigelloides], encoded by wbgU (Q7BJX9); cofactors: NAD+
7. UDP-N-acetyl-α-D-glucosamine + 2 NAD+ + H2O => UDP-N-acetyl-α-D-glucosaminouronate + 2 NADH + 3 H+ (EC 1.1.1.136; 1.1.1.136-RXN)
   enzyme: UDP-N-acetylglucosamine 6-dehydrogenase [Pseudomonas aeruginosa], encoded by wbpO (CAZ10_03215)
   enzyme: UDP-N-acetyl-α-D-glucosamine 6-dehydrogenase [Pseudomonas aeruginosa], encoded by wbpA (PA3159); activated by K+, ammonium
   follows step 5
8. UDP-N-acetyl-α-D-glucosaminouronate + NAD+ => UDP-2-acetamido-2-deoxy-α-D-ribo-hex-3-uluronate + NADH + H+ (EC 1.1.1.335; RXN-13585)
   enzyme: UDP-N-acetyl-2-amino-2-deoxyglucuronate dehydrogenase [Pseudomonas aeruginosa], encoded by wbpB (PA3158)
9. UDP-2-acetamido-2-deoxy-α-D-ribo-hex-3-uluronate + L-glutamate <=> UDP-2-acetamido-3-amino-2,3-dideoxy-α-D-glucuronate + 2-oxoglutarate (EC 2.6.1.98; RXN-13596)
   enzyme: UDP-2-acetamido-2-deoxy-ribo-hexuluronate aminotransferase [Pseudomonas aeruginosa], encoded by wbpE (PA3155)
10. UDP-2-acetamido-3-amino-2,3-dideoxy-α-D-glucuronate + acetyl-CoA => UDP-2,3-diacetamido-2,3-dideoxy-α-D-glucuronate + coenzyme A + H+ (EC 2.3.1.201; RXN-13589)
   enzyme: UDP-2-acetamido-3-amino-2,3-dideoxy-glucuronate N-acetyltransferase [Pseudomonas aeruginosa], encoded by wbpD (PA3156)
11. UDP-2,3-diacetamido-2,3-dideoxy-α-D-glucuronate => UDP-2,3-diacetamido-2,3-dideoxy-α-D-mannuronate (EC 5.1.3.23; 5.1.3.23-RXN)
   enzyme: UDP-2,3-diacetamido-2,3-dideoxyglucuronic acid 2-epimerase [Pseudomonas aeruginosa], encoded by wbpI (PA3148)
12. UDP-2,3-diacetamido-2,3-dideoxy-α-D-mannuronate + ammonium => UDP-2-acetamido-3-acetamidino-2,3-dideoxy-α-D-mannuronate + H2O (EC 3.5.3.-; RXN-14783)
   enzyme: UDP-2,3-diacetamido-2,3-dideoxy-α-D-mannuronate amidotranferase [Pseudomonas aeruginosa], encoded by wbpG (P72140)
13. UDP-N-acetyl-α-D-glucosamine => UDP-2-acetamido-2,6-dideoxy-β-L-arabino-hex-4-ulose + H2O (EC 4.2.1.115; RXN-9998)
   enzyme: UDP-N-acetylglucosamine 4,6-dehydratase [Helicobacter pylori], encoded by pseB (HP_0840); cofactors: NADP+; inhibited by UDP-α-D-galactose
   enzyme: UDP-N-acetylglucosamine 4,6-dehydratase [Pseudomonas aeruginosa], encoded by wbjB (Q9KID0); cofactors: NADP+
   enzyme: UDP-N-acetylglucosamine 4,6-dehydratase [Vibrio cholerae O37], encoded by wbvB (Q8L348)
   enzyme: UDP-N-acetylglucosamine 4,6-dehydratase (configuration-inverting), encoded by pseB (A0A0A8J869)
   follows step 6, 5
14. UDP-2-acetamido-2,6-dideoxy-β-L-arabino-hex-4-ulose => UDP-2-acetamido-2,6-dideoxy-β-L-lyxo-4-hexulose (RXN-14759)
   enzyme: UDP-2-acetamido-2,6-dideoxy-β-L-arabino-hex-4-ulose 3-epimerase [Pseudomonas aeruginosa], encoded by wbjC (Q9KIC9)
   enzyme: UDP-2-acetamido-2,6-dideoxy-β-L-arabino-hex-4-ulose 3-epimerase [Vibrio cholerae O37], encoded by wbvR (Q8L347)
15. UDP-2-acetamido-2,6-dideoxy-β-L-lyxo-4-hexulose + NAD(P)H + H+ => UDP-N-acetyl-β-L-pneumosamine + NAD(P)+ (RXN-14760)
   enzyme: UDP-2-acetamido-2,6-dideoxy-β-L-talose dehydrogenase [Pseudomonas aeruginosa], encoded by wbjC (Q9KIC9)
16. UDP-N-acetyl-β-L-pneumosamine => UDP-N-acetyl-β-L-fucosamine (EC 5.1.3.28; RXN-14761)
   enzyme: UDP-2-acetamido-2,6-dideoxy-β-L-talose 2-epimerase [Pseudomonas aeruginosa], encoded by wbjD (GNQ48_13965)
17. UDP-N-acetyl-β-L-fucosamine + ammonium => UDP-2,6-dideoxy-2-acetamidino-β-L-galactose + H2O (EC 3.5.3.-; RXN-14782)
   enzyme: UDP-N-acetyl-β-L-fucosamine amidotransferase, encoded by lfnA (Q8KN96); located in membrane
18. UDP-2-acetamido-2,6-dideoxy-β-L-lyxo-4-hexulose + NAD(P)H + H+ => UDP-N-acetyl-β-L-rhamnosamine + NAD(P)+ (EC 1.1.1.-; RXN-14763)
   enzyme: UDP-N-acetyl-β-L-rhamnosamine dehydrogenase [Vibrio cholerae O37], encoded by wbvR (Q8L347)
   follows step 14
19. UDP-N-acetyl-β-L-rhamnosamine => UDP-N-acetyl-β-L-quinovosamine (EC 5.1.3.-; RXN-14764)
   enzyme: UDP-N-acetyl-β-L-rhamnosamine 2-epimerase [Vibrio cholerae O37], encoded by wbvD (Q8L346)
20. UDP-N-acetyl-α-D-glucosamine => UDP-2-acetamido-2,6-dideoxy-α-D-xylo-hex-4-ulose + H2O (EC 4.2.1.135; RXN-13252)
   enzyme: UDP-N-acetylglucosamine C-6 dehydratase [Neisseria gonorrhoeae], encoded by pglD (A0A1D3EM50)
   enzyme: UDP-N-acetylglucosamine C-6 dehydratase [Campylobacter jejuni], encoded by pglF (Cj1120c); cofactors: NAD+
   enzyme: UDP-N-acetylglucosamine 4,6-dehydratase (configuration-retaining) [Bacillus cereus], encoded by BC_3750 (Q81A42); cofactors: NAD+
   enzyme: UDP-N-acetylglucosamine 4,6-dehydratase [Pseudomonas aeruginosa], encoded by wbpM (Q9KIC5); cofactors: NAD+; located in inner membrane (sensu Gram-negative Bacteria)
   follows step 6, 5
21. UDP-2-acetamido-2,6-dideoxy-α-D-xylo-hex-4-ulose + NAD(P)H + H+ => UDP-N-acetyl-α-D-quinovosamine + NAD(P)+ (EC 1.1.1.426; RXN-14767)
   enzyme: UDP-N-acetyl-α-D-quinovosamine dehydrogenase [Pseudomonas aeruginosa], encoded by wbpV (CAZ10_03250)
   enzyme: UDP-N-acetyl-α-D-quinovosamine dehydrogenase [Rhizobium etli], encoded by wreQ (NXC12_CH02933)
22. UDP-2-acetamido-2,6-dideoxy-α-D-xylo-hex-4-ulose + NAD(P)H + H+ => UDP-N-acetyl-α-D-fucosamine + NAD(P)+ (EC 1.1.1.-; RXN-14769)
   enzyme: UDP-N-acetyl-α-D-fucosamine dehydrogenase [Pseudomonas aeruginosa], encoded by wbpK (P72144)
   follows step 20
23. UDP-N-acetyl-α-D-glucosamine <=> UDP-N-acetyl-α-D-mannosamine (EC 5.1.3.14; UDPGLCNACEPIM-RXN)
   enzyme: UDP-N-acetylglucosamine 2-epimerase [Bacillus subtilis], encoded by mnaA (B7ZDM2)
   enzyme: UDP-N-acetyl glucosamine 2-epimerase [Staphylococcus aureus], encoded by mnaA (Q9REV4); inhibited by a tunicamycin
   enzyme: UDP-N-acetylglucosamine 2-epimerase [Escherichia coli], encoded by wecB (b3786); activated by UDP-N-acetyl-α-D-glucosamine; located in cytosol
   enzyme: UDP-N-acetylglucosamine 2-epimerase [Bacillus subtilis], encoded by mnaA (BSU35660); located in cytosol
   follows step 6, 5
24. UDP-N-acetyl-α-D-mannosamine + 2 NAD+ + H2O => UDP-N-acetyl-α-D-mannosaminuronate + 2 NADH + 3 H+ (EC 1.1.1.336; UDPMANNACADEHYDROG-RXN)
   enzyme: UDP-N-acetyl-D-mannosamine dehydrogenase [Escherichia coli], encoded by wecC (b3787); activated by ammonium, K+; located in cytosol
25. UDP-N-acetyl-α-D-glucosaminouronate => UDP-N-acetyl-α-D-galactosaminouronate (EC 5.1.3.-; RXN-16259)
   enzyme: UDP-N-acetyl-α-D-glucosaminouronate C4-epimerase [Pseudomonas aeruginosa], encoded by wbpP (Q9RHD6); cofactors: NAD+
   follows step 7

Genes (56): PGI1, pgi, GPIS, ST0242, fruI, GPI, GL50803_9115, pgiA, glmS, ptmF, ptmA, GFA1, Gfpt1, Gfat1, GFPT1, GFAT, glmM, pgmL, ST0452, glmU, QRI1, UAP, Uap, AT2G35020.1, galE, galE1, wbpP, tunF, GALE, UAE, wbgU, wbpO, wbpA, wbpB, wbpE, wbpD, wbpI, wbpG, pseB, wbjB, wbvB, wbjC, wbvR, wbjD, lfnA, wbvD, pglD, pglF, BC_3750, wbpM, wbpV, wreQ, wbpK, mnaA, wecB, wecC
